Pathway: oxidative phosphorylation
Organism: Staphylococcus epidermidis (strain ATCC 12228 / FDA PCI 1200)

Class: Energy metabolism

Member: Probable quinol oxidase subunit 1, gene qoxB (SE_0758), UniProt Q8CPP7, EC 1.10.3.-
  2 a quinol + O2 = 2 a quinone + 2 H2O [RHEA:55376]
  Cofactors: Cu cation, ferriheme a
  Location: Cell membrane; Multi-pass membrane protein
